# IL36G
Organism: Homo sapiens
Protein name: Interleukin-36 gamma

Ligands in cell-cell communication lists:
- IL36RN (Interleukin-36 receptor antagonist protein): listed by OmniPath ligrecextra